NO generation via nitric oxide synthase (NOS) or through the nitrate/nitrite/NO pathway
The Nitrate-nitrite-NO pathway and its implications for Heart Failure and Preserved Ejection Fraction. Julio A. Chirinos, et al. Curr Heart Fail Rep. ;13(1):47-59. PMC4755323, F1

NO generation via nitric oxide synthase (NOS) or through the nitrate/nitrite/NO pathway. NOS requires molecular oxygen for conversion of L-arginine to NO and citrulline. In the settings of hypoxia, NOS-mediated NO generation is very inefficient. On the other hand, the activation of nitrate/nitrite to NO occurs to a greater extent in the setting of ischemia and acidosis,, and operates largely through NOS-independent mechanisms and is chiefly driven by deoxyhemoglobin., This is ideal for HFpEF because is generates NO “when” and “where” it is needed. Reprinted by permission from Macmillan Publishers Ltd: Nature Reviews Drug Discovery. Lundberg, Weitzberg, Gladwin, 2008.
